Possible Homo sapiens genes, matched automatically to the figure's text: GCM2, ALK, RAC1, EGFR, PVR, DDC, SPN, SP7, STAM, MYD88, TUB, TEP1

Caption: Distribution of proteins in homology and immune categories. (A) LR, lineage restricted; PAR, paralogs; SCO, single-copy orthologs. (B) Schematic representation of pathways controlling hemopoiesis. Adapted from , , and . (C) Schematic representation of immune pathways expressed under parasitoid attack. Nonfilled shapes correspond to proteins known to be in the pathway but that were not found to be differentially expressed after parasitoid attack in microarray studies. These genes can still be involved in the encapsulation response. Chemical compounds are shown in plain text. Adapted from and .
Paper: Evolution of a Cellular Immune Response in Drosophila: A Phenotypic and Genomic Comparative Analysis. Laura Salazar-Jaramillo, et al. Genome Biol Evol. 2014 Feb;6(2):273-289. PMC3942026, F2
Pathway figure: Evolution of a Cellular Immune Response in Drosophila: A Phenotypic and Genomic Comparative Analysis
